Insulin/IGF-1 signaling pathway
Gene set analysis of GWAS data for human longevity highlights the relevance of the insulin/IGF-1 signaling and telomere maintenance pathways. Joris Deelen, et al. Age (Dordr). 2013 Feb;35(1):235-249. PMC3543749, F1

Insulin/IGF-1 signaling pathway. The insulin/IGF-1 signaling pathway consists of the core components IGF1R/IR/IRR, IRS, PI3K, AKT/SGK, FOXO and SIRT, and proteins that have a direct activating or inhibiting effect on these proteins. The small closed circles (containing Ac, P, or Ub) indicate an activating effect of the posttranslational modification on the protein, while the small dashed circles indicate an inhibiting effect. The straight arrows pointing to these small circles indicate an activating effect on the posttranslational modification, while the dashed arrows indicate an inhibiting effect. Ac acetylation, P phosphorylation, Ub ubiquitylation

Possible Homo sapiens genes, matched automatically to the figure's text: IGF1, IGF2, IRS4, IRS1, IRS2, SOCS1, SOCS3, PTEN, AKT1, AKT2, AKT3, FOXO1, SGK2, SGK1, PHLPP2, PHLPP1, SIRT3, SIRT2, SIRT1, RBL2, CCNG2, CCND1, CCND2, CAT, SOD2, SCP2, FASLG, BCL6, BCL2L11, USP7, SKP2, INSR
